Data on one enzyme class from the literature (BRENDA) (part 2 of 5)
Reaction: ATP + 1-phosphatidyl-1D-myo-inositol 4,5-bisphosphate = ADP + 1-phosphatidyl-1D-myo-inositol 3,4,5-trisphosphate

Knowles, M.A.; Platt, F.M.; Ross, R.L.; Hurst, C.D. Phosphatidylinositol 3-kinase (PI3K) pathway activation in bladder cancer (2009), Cancer Metastasis Rev., 28, 305-316.
Organisms: Homo sapiens
Natural substrates and products: ATP + phosphatidylinositol-4,5-bisphosphate -> ADP + phosphatidylinositol-3,4,5-trisphosphate (product: i.e. PIP3, PIP3 recruits protein dependent kinase 1, PDK1, and AKT, also known as protein kinase B, PKB, to the plasma membrane)
Substrates and products: ATP + phosphatidylinositol-4,5-bisphosphate -> ADP + phosphatidylinositol-3,4,5-trisphosphate
Cofactors: ATP
Activators (+): activated receptor tyrosine kinases recruit the PI3 kinase complex to the membrane via the p85 regulatory subunit either directly or via insulin receptor substrate adapter proteins, activating the catalytic subunit p110
Function: malfunction (aberrant activation of the phosphatidylinositol 3-kinase pathway is involved in a wide range of cancers. Mutations in subunit isoform p110alpha are involved in development of bladder cancer, and are also common in the benign skin lesions seborrheic keratosis and epidermal nevi); metabolism (the phosphatidylinositol 3-kinase pathway is a critical signal transduction pathway that regulatesmultiple cellular functions, class IA PI3K signalling pathway, overview)
Localisation: membrane; activated receptor tyrosine kinases recruit the PI3 kinase complex to the membrane via the p85 regulatory subunit either directly or via insulin receptor substrate adapter proteins, activating the catalytic subunit p110
Source tissue: colorectal cancer cell; urinary bladder cancer cell
Variants: A1066V (a common naturally occuring mutation involved in cancer development); D1017H (a common naturally occuring somatic mutation involved in cancer development); E542K (a common naturally occuring mutation in the helical domain, the mutation is involved in cancer development, the mutant requires RAS binding but bot p85 binding); E545K (a common naturally occuring mutation in the helical domain, the mutation is involved in cancer development, the mutant requires RAS binding but bot p85 binding); H1047R (a common naturally occuring mutation of the kinase domain, that is involved in cancer development); M1043I (a common naturally occuring somatic mutation involved in cancer development); mutations in PIK3CA are also found commonly in the benign skin lesions seborrheic keratosis and epidermal nevi; P124L (a common naturally occuring somatic mutation involved in cancer development. P124L lies in a region of four helices in the protein between the adapter-binding and RAS-binding domains); P124T (a naturally occuring missense mutation in codon 124 from a colorectal cancer cell); Q643R (a common naturally occuring somatic mutation involved in cancer development)
Subunits: dimer (PI3 kinases are heterodimers comprised of a regulatory subunit p85 and a catalytic subunit p110. Class IA subunit p110, i.e. PIK3CA, exists in three isoforms, p110alpha, p110beta, and p110gamma. All have similar structure with domains for binding to the adaptor protein subunit PIK3R1, p85, and to RAS)

Renner, O.; Blanco-Aparicio, C.; Grassow, M.; Canamero, M.; Leal, J.F.; Carnero, A. Activation of phosphatidylinositol 3-kinase by membrane localization of p110alpha predisposes mammary glands to neoplastic transformation (2008), Cancer Res., 68, 9643-9653.
Organisms: Homo sapiens, Mus musculus
Natural substrates and products: ATP + phosphatidylinositol-4,5-bisphosphate -> ADP + phosphatidylinositol-3,4,5-trisphosphate [Mus musculus, Homo sapiens]
Cofactors: ATP [Mus musculus, Homo sapiens]
Activators (+): activation of phosphatidylinositol 3-kinase by membrane localization of subunit p110alpha [Mus musculus, Homo sapiens]
Inhibitors (-): LY294002 (a PI3K-specific inhibitor) [Homo sapiens, Mus musculus]
Function: malfunction (PI3Ks constitute important regulators of various signaling pathways with relevance in cancer. Activation of PI3K by membrane localization of subunit p110alpha predisposes mammary glands to neoplastic transformation) [Mus musculus]; malfunction (PI3Ks constitute important regulators of various signaling pathways with relevance in cancer. Enhanced activation of p110A, the catalytic subunit of PI3K, woccurs in a high proportion of many human tumor types. Activation of PI3K by membrane localization of subunit p110alpha predisposes mammary glands to neoplastic transformation. Perturbation of the interaction of the CDK4/Rb/E2F cascade and the PI3K signaling occurs in many human cancers) [Homo sapiens]
Localisation: plasma membrane [Mus musculus, Homo sapiens]
Source tissue: adenosquamous carcinoma cell [Mus musculus]; breast cancer cell [Homo sapiens]; carcinoma cell [Mus musculus]; mammary gland [Mus musculus, Homo sapiens]
Variants: generation of different transgenic lines expressing myristoylated p110A protein under the control of the epithelial-specific mouse mammary tumor virus promoter, i.e. myrp110A transgenic mice. The membrane localization of p110alpha predisposes mammary glands to neoplastic transformation, young female mutant mice show delayed mammary gland involution and morphologic changes of the mammary ducts, which is more pronounced in old animals, especially in mutiparous females, in which increased ductal branching, alveolar hyperplasia, and intraductal neoplasia are observed, phenotype, overview [Mus musculus]

Chiarini, F.; Fala, F.; Tazzari, P.L.; Ricci, F.; Astolfi, A.; Pession, A.; Pagliaro, P.; McCubrey, J.A.; Martelli, A.M. Dual inhibition of class IA phosphatidylinositol 3-kinase and mammalian target of rapamycin as a new therapeutic option for T-cell acute lymphoblastic leukemia (2009), Cancer Res., 69, 3520-3528.
Organisms: Homo sapiens
Natural substrates and products: PI3K generates phosphatidylinositol 3,4,5 trisphosphate
Cofactors: ATP
Inhibitors (-): 3-[4-(4-morpholinyl)thieno(3,2-d)pyrimidin-2-yl]-phenol (a p110 PI3K isoform selective inhibitor); 5-[2,2-difluoro-benzo(1,3)-dioxol-5-ylmethylene]-thiazolidine-2,4-dione (a p110 PI3K isoform selective inhibitor); LY294002; PI-103 (a dual PI3K/mTOR inhibitor and a small synthetic molecule of the pyridofuropyrimidine class. PI-103 induces caspase activation and is cytotoxic to all T-cell acute lymphoblastic leukemia cell lines affecting PI3K/Akt/mTOR signaling, mechanism, overview); TGX-221 (a p110 PI3K isoform selective inhibitor); Wortmannin
IC50: 0.00004 mM for TGX-221 (about, versus p110beta PI3K); 0.00025 mM for 5-[2,2-difluoro-benzo(1,3)-dioxol-5-ylmethylene]-thiazolidine-2,4-dione (about, versus p110gamma PI3K); 0.00058 mM for 3-[4-(4-morpholinyl)thieno(3,2-d)pyrimidin-2-yl]-phenol (versus p110alpha PI3K)
Function: malfunction (constitutively activated phosphatidylinositol 3-kinase/Akt/mammalian target of rapamycin, mTOR, signaling is a common feature of T-cell acute lymphoblastic leukemia, where it strongly influences growth and survival); metabolism (PI3K/Akt/mTOR signaling, overview); physiological function (p110 isoforms alpha, beta, and gamma PI3K are involved in T-cell acute lymphoblastic leukemia cell survival, but not p110delta PI3K)
Source tissue: CCRF-CEM cell (CEM-S cell); CCRF-CEM cell (CEM-R cell); JURKAT cell; MOLT-4 cell; T-cell acute lymphoblastic leukemia cell (all cell lines express the catalytic subunit isoforms p110alpha, p110beta, p110gamma, and p110delta)
Subunits: heterodimer (PI3K is formed by a catalytic subunit p110, occuring in four isoforms p110alpha, p110beta, p110gamma, and p110delta, and a regulatory subunit p85)
Application: medicine (application of PI3K/Akt/mTOR inhibitors in T-cell acute lymphoblastic leukemia, T-ALL)

Psyrri, A.; Papageorgiou, S.; Liakata, E.; Scorilas, A.; Rontogianni, D.; Kontos, C.K.; Argyriou, P.; Pectasides, D.; Harhalakis, N.; Pappa, V.; Kolialexi, A.; Economopoulou, C.; Kontsioti, F.; Maratou, E.; Dimitriadis, G.; Economopoulou, P.; Economopoulos, T. Phosphatidylinositol 3-kinase catalytic subunit alpha gene amplification contributes to the pathogenesis of mantle cell lymphoma (2009), Clin. Cancer Res., 15, 5724-5732.
Organisms: Homo sapiens
Natural substrates and products: ATP + 1-phosphatidyl-1D-myo-inositol 4,5-bisphosphate -> ADP + 1-phosphatidyl-1D-myo-inositol 3,4,5-trisphosphate
Cofactors: ATP
Inhibitors (-): LY294002 (specific inhibitor); inhibition of PIK3CA induces apoptosis in mantle cell lymphoma cell lines
Function: malfunction (deregulated signaling through phosphatidylinositol 3'-kinase pathway is common in many types of malignancies, including mantle cell lymphoma. PI3K catalytic subunit alpha gene amplification contributes to the pathogenesis of mantle cell lymphoma. Inhibition of PIK3CA induces apoptosis in mantle cell lymphoma cell lines)
Expression: gain of copy number of PIK3CA gene by gene amplification in mantle cell lymphoma is one mechanism of oncogenic activation of PI3K. Expression of PIK3CA in mantle cell lymphoma correlates with gene copy numbers determined by real-time PCR, overview
Source tissue: mantle cell lymphoma cell (68% of clinical cases and the MCL cell lines harbor a gain of PIK3 catalytic subunit alpha gene copy number. In addition, cases with increased PIK3CA gene copy number have elevated PIK3CA mRNA levels)
Cloning: gene PIK3CA, encodes the catalytic subunit of PI3K, and resides in chromosomal area 3q26

Fukushima, T.; Nedachi, T.; Akizawa, H.; Akahori, M.; Hakuno, F.; Takahashi, S. Distinct modes of activation of phosphatidylinositol 3-kinase in response to cyclic adenosine 3',5'-monophosphate or insulin-like growth factor I play different roles in regulation of cyclin D1 and p27Kip1 in FRTL-5 cells (2008), Endocrinology, 149, 3729-3742.
Organisms: Rattus norvegicus
Substrates and products: ATP + 1-phosphatidyl-1D-myo-inositol 4,5-bisphosphate -> ADP + 1-phosphatidyl-1D-myo-inositol 3,4,5-trisphosphate; ATP + 1-phosphatidyl-1D-myo-inositol 4-phosphate -> ADP + 1-phosphatidyl-1D-myo-inositol 3,4-bisphosphate; a p110alpha/beta-subunit binds to a p85 regulatory subunit, and this heterodimer is recruited to the membrane through the association with phosphotyrosyl proteins, leading to production of phosphatidylinositol 3,4,5-triphosphate, PIP3, followed by activation of downstream signal pathway(s)
Cofactors: ATP
Metals and ions: Mg2+
Activators (+): cAMP (PI 3-kinase is activated in response to cAMP or IGF-I, the PI 3-kinase activity bound to its p85 regulatory subunit increases by 1.7fold. cAMP-dependent PI 3-kinase activation plays an important role in the increase in cyclin D1 translation. In contrast, IGF-I-dependent PI 3-kinase activation is required for the increase in cyclin D1 mRNA levels and degradation of p27Kip1); IGF-I (PI 3-kinase is activated in response to cAMP or IGF-I. cAMP-dependent PI 3-kinase activation plays an important role in the increase in cyclin D1 translation. In contrast, IGF-I-dependent PI 3-kinase activation is required for the increase in cyclin D1 mRNA levels and degradation of p27Kip1)
Inhibitors (-): LY294002
Function: physiological function (PI 3-kinase activated in response to cAMP or IGF-I stimulus plays important roles in increasing the translation rate or mRNA levels of cyclin D1, respectively. Activation of PI 3-kinase in response to cAMP or IGF-I are essential for marked increases in G1 CDK activities and DNA synthesis. cAMP-dependent PI 3-kinase activation plays an important role in the increase in cyclin D1 translation. In contrast, IGF-I-dependent PI 3-kinase activation is required for the increase in cyclin D1 mRNA levels and degradation of p27Kip1)
Source tissue: FRTL-5 cell (thyroid follicular cell line)
Subunits: heterodimer (a p110alpha/beta-subunit binds to a p85 regulatory subunit, and this heterodimer is recruited to the membrane through the association with phosphotyrosyl proteins, leading to production of phosphatidylinositol 3,4,5-triphosphate, PIP3, followed by activation of downstream signal pathway(s))
pH optimum: 7.5 (assay at)
Temperature optimum: 25 °C (assay at)

Rivard, N. Phosphatidylinositol 3-kinase: a key regulator in adherens junction formation and function (2009), Front. Biosci., 14, 510-522.
Organisms: Canis lupus familiaris, Homo sapiens
Natural substrates and products: ATP + 1-phosphatidyl-1D-myo-inositol -> ADP + 1-phosphatidyl-1D-myo-inositol 3-phosphate (catalyzed by class I and III, and probably by class II enzymes, overview. PI3K is part of the plasma membrane E-cadherin signaling complex) [Homo sapiens]; ATP + 1-phosphatidyl-1D-myo-inositol 4,5-bisphosphate -> ADP + 1-phosphatidyl-1D-myo-inositol 3,4,5-trisphosphate (catalyzed by class I enzyme, overview. PI3K is part of the plasma membrane E-cadherin signaling complex) [Canis lupus familiaris]; ATP + 1-phosphatidyl-1D-myo-inositol 4,5-bisphosphate -> ADP + 1-phosphatidyl-1D-myo-inositol 3,4,5-triphosphate (catalyzed by class I enzyme, overview. PI3K is part of the plasma membrane E-cadherin signaling complex) [Homo sapiens]; ATP + 1-phosphatidyl-1D-myo-inositol 4-phosphate -> ADP + 1-phosphatidyl-1D-myo-inositol 3,4-bisphosphate (catalyzed by class I enzyme, overview. PI3K is part of the plasma membrane E-cadherin signaling complex) [Homo sapiens, Canis lupus familiaris]; the enzyme is activated and associated to E-cadherin complexes, the assembly is mediated by docking proteins, e.g. beta-catenin, gamma-catenin, and Dlg, and involves c-SRC. Cell-cell adhesion induces c-SRC recruitment and E-cadherin complex assembly as well as activity of PI3K, regulatory and molecular mechanism, overview. PI3K, stimulated by E-cadherin adhesion, activates PKB/Akt [Homo sapiens, Canis lupus familiaris]
Substrates and products: ATP + 1-phosphatidyl-1D-myo-inositol -> ADP + 1-phosphatidyl-1D-myo-inositol 3-phosphate [Homo sapiens]; ATP + 1-phosphatidyl-1D-myo-inositol 4,5-bisphosphate -> ADP + 1-phosphatidyl-1D-myo-inositol 3,4,5-trisphosphate [Canis lupus familiaris]; ATP + 1-phosphatidyl-1D-myo-inositol 4,5-bisphosphate -> ADP + 1-phosphatidyl-1D-myo-inositol 3,4,5-triphosphate [Homo sapiens]; ATP + 1-phosphatidyl-1D-myo-inositol 4-phosphate -> ADP + 1-phosphatidyl-1D-myo-inositol 3,4-bisphosphate [Homo sapiens, Canis lupus familiaris]; the enzyme also catalyzes the reactions of EC 2.7.1.68, 1-phosphatidylinositol-4-phosphate 5-kinase, and EC 2.7.1.67, 1-phosphatidylinositol 4-kinase [Homo sapiens]
Cofactors: ATP [Homo sapiens, Canis lupus familiaris]
Activators (+): beta-catenin (tyrosine-phopshorylated) [Homo sapiens, Canis lupus familiaris]; c-Src [Homo sapiens, Canis lupus familiaris]; Dlg (tyrosine-phopshorylated) [Homo sapiens, Canis lupus familiaris]; the enzyme is activated and associated to E-cadherin complexes, the assembly is mediated by docking proteins, e.g. beta-catenin, gamma-catenin, and Dlg, and involves c-SRC. Cell-cell adhesion induces c-SRC recruitment and E-cadherin complex assembly as well as activity of PI3K, regulatory and molecular mechanism, overview. Interaction of docking proteins via the p85 subunit of PI3K [Homo sapiens, Canis lupus familiaris]
Inhibitors (-): LY294002 [Canis lupus familiaris, Homo sapiens]; Wortmannin [Canis lupus familiaris, Homo sapiens]
Function: physiological function (Tiam1-mediated Rac1 activation and E-cadherin-mediated cell-cell adhesion are dependent on PI3K activity, regulation, overview. The signaling hierarchy leads from PI3K to Tiam1 to Rac to the actin cytoskeleton resulting in adherens junction formation. PI3K is involved in E-cadherin-dependent regulation of epithelial cell differentiation and polarity) [Homo sapiens, Canis lupus familiaris]
Localisation: PI3K associates with E-cadherin and part of the E-cadherin signaling complex, which is intergrated into the plasma membrane, complex formation, overview [Homo sapiens, Canis lupus familiaris]
Source tissue: endothelial cell [Homo sapiens]; enterocyte [Homo sapiens]; epidermis [Homo sapiens]; epithelium [Homo sapiens]; keratinocyte [Homo sapiens]; mammary gland [Homo sapiens]; MDCK cell [Canis lupus familiaris]
Variants: a mutant with a deletion in the binding site of the p110 catalytic subunit is dominant negative [Homo sapiens, Canis lupus familiaris]

Kim, J.J.; Choi, Y.M.; Hong, M.A.; Hwang, S.S.; Yoon, S.H.; Chae, S.J.; Jee, B.C.; Ku, S.Y.; Kim, J.G.; Moon, S.Y. Phosphatidylinositol 3-kinase p85alpha regulatory subunit gene Met326Ile polymorphism in women with polycystic ovary syndrome (2009), Hum. Reprod., 24, 1184-1190.
Organisms: Homo sapiens
Function: physiological function (PI 3-kinase is an important enzyme in the early insulin signaling cascade and plays a key role in insulin-mediated glucose transport)
Source tissue: fibroblast
Variants: M326I (a common naturally occuring polymorphism of the regulatory subunit p85alpha in women involved in the polycystic ovary syndrome, PCOS, genotyping in polycystic ovary syndrome patients from Korean female population)
Subunits: heterodimer (catalytic subunit p110 and regulatory subunit p85)
Cloning: PI 3-kinase genotyping

Zubcevic, J.; Waki, H.; Diez-Freire, C.; Gampel, A.; Raizada, M.K.; Paton, J.F. Chronic blockade of phosphatidylinositol 3-kinase in the nucleus tractus solitarii is prohypertensive in the spontaneously hypertensive rat (2009), Hypertension, 53, 97-103.
Organisms: Rattus norvegicus
Function: malfunction (chronic blockade of phosphatidylinositol 3-kinase in the nucleus tractus solitarii is prohypertensive in the spontaneously hypertensive rat)
Source tissue: artery; brain stem; neuron; nucleus tractus solitarii (a pivotal region in reflex regulation of arterial pressure in the brain stem. Quantitative determination of expression levels of specific class I PI3K subunits, p85alpha, p85beta, p110alpha, p110beta, p110delta, and p110gamma, in the nucleus tractus solitarii of spontaneously hypertensive rats, overview); paraventricular nucleus; rostral ventrolateral medulla
Cloning: enzyme subunit isoform expression analysis in the nucleus tractus solitarii of the brain stem, overview

Hwang, M.K.; Song, N.R.; Kang, N.J.; Lee, K.W.; Lee, H.J. Activation of phosphatidylinositol 3-kinase is required for tumor necrosis factor-alpha-induced upregulation of matrix metalloproteinase-9: its direct inhibition by quercetin (2009), Int. J. Biochem. Cell Biol., 41, 1592-1600.
Organisms: Mus musculus
Natural substrates and products: ATP + 1-phosphatidyl-1D-myo-inositol 4,5-bisphosphate -> ADP + 1-phosphatidyl-1D-myo-inositol 3,4,5-triphosphate (product: phosphatidylinositol-3,4,5-triphosphate is a major product of active PI3K, and recruits Akt/PKB to the plasma membrane and the phosphorylation of Akt occurs); ATP + Akt -> ADP + Akt phosphate
Substrates and products: ATP + 1-phosphatidyl-1D-myo-inositol -> ADP + 1-phosphatidyl-1D-myo-inositol 3-phosphate; ATP + 1-phosphatidyl-1D-myo-inositol 4,5-bisphosphate -> ADP + 1-phosphatidyl-1D-myo-inositol 3,4,5-triphosphate
Cofactors: ATP
Metals and ions: Mg2+
Activators (+): TNF-alpha (activates PI3K)
Inhibitors (-): LY294002 (a specific #PI3K inhibitor); quercetin (from red wine extract, quercetin and red wine polyphenol extract inhibit the phosphorylation of Akt in vivo and show inhibitory effects on TNF-alpha-induced upregulation of MMP-9 and on the migratory phenotype of JB6 P+ mouse epidermal, mediated by suppression of the phosphorylation of Akt and the transactivation of activator protein-1 and nuclear factor-kappaB. Red wine extract and quercetin suppress TNF-alpha-induced PI3K activity by binding specifically to PI3K)
Function: physiological function (activation of phosphatidylinositol 3-kinase is required for tumor necrosis factor-alpha-induced upregulation of matrix metalloproteinase-9)
Localisation: plasma membrane
Source tissue: JB6 cell
pH optimum: 7.6 (assay at)
Temperature optimum: 30 °C (assay at)

Chamberlain, M.D.; Chan, T.; Oberg, J.C.; Hawrysh, A.D.; James, K.M.; Saxena, A.; Xiang, J.; Anderson, D.H. Disrupted RabGAP function of the p85 subunit of phosphatidylinositol 3-kinase results in cell transformation (2008), J. Biol. Chem., 283, 15861-15868.
Organisms: Homo sapiens
Natural substrates and products: the p85alpha subunit of phosphatidylinositol 3-kinase has GTPase-activating protein activity toward Rab5 and Rab4, small monomeric GTPases important in the regulation of RTK endocytosis, trafficking, and degradation pathways
Variants: sequencing of cancer cell p85alpha subunits reveal four mutational alterations, three colonic and one ovarian: one with an early stop codon after Asp605 and three containing small in-frame deletions, DELTALeu570-Gln572, DELTALeu570-Asp578, and DELTAMet582-Asp605. These deletions are located near the negative regulatory phosphorylation site Ser608 within p85alpha. All mutations lead to increased enzyme activity; R274A (the GTPase-activating protein activity toward Rab5 and Rab4 of PI3K p85alpha subunit is abolished in the mutant. Expression of p85alpha-R274A results in increased platelet-derived growth factor receptor, PDGFR, activation and downstream signaling, via Akt and MAPK pathways, and in decreased PDGFR degradation. Disrupted RabGAP function of the p85 subunit of phosphatidylinositol 3-kinase results in cell transformation, co-expression of a dominant negative Rab5-S34N mutant attenuates these transformed properties)
Cloning: expression of HA-tagged p85alpha in NIH 3T3 cells in a mouse cell model

Li, Y.; Anderson, D.H.; Liu, Q.; Zhou, Y. Mechanism of influenza A virus NS1 protein interaction with the p85beta, but not the p85alpha, subunit of phosphatidylinositol 3-kinase (PI3K) and up-regulation of PI3K activity (2008), J. Biol. Chem., 283, 23397-23409.
Organisms: Bos taurus, Mus musculus
Cofactors: ATP [Mus musculus, Bos taurus]
Metals and ions: Mg2+ [Mus musculus, Bos taurus]
Activators (+): influenza A virus NS1 protein (influenza A virus infection activates the PI3K/Akt pathway by binding influenza A virus NS1 protein to Val573 of the inter-SH2 domain of the p85beta, but not the p85alpha, regulatory subunit of PI3K. NS1-p85-p110 forms a complex in the cells. The interaction is mediated by the interaction interface between the NS1 SH3 binding motif 1, amino acids 164-167, p85beta Val573, and amino acids 137-142 of NS1, molecular modeling and mechanism, overview. Mutant virus PR8-NS1-141/142 is not able to activate Akt phosphorylation) [Mus musculus, Bos taurus]
Variants: M582V (site-directed mutagenesis, the full-length p85alpha isoform inter-SH2 domain mutation enables the mutant PI3K to bind influenza A virus NS1 protein leading to activation of the mutant PI3K enzyme activity, molecular modeling, overview) [Mus musculus, Bos taurus]; construction of chimeras of 85alpha and p85beta iSH2 domain by overlapping PCR using mouse p85beta and bovine p85alpha as templates [Mus musculus, Bos taurus]; V573M (site-directed mutagenesis, the p85beta isoform inter-SH2 domain mutation abrogates mutant PI3K binding to influenza A virus NS1 protein, molecular modeling, overview) [Mus musculus, Bos taurus]
Subunits: heterodimer (catalytic subunit p110 and regulatory subunit p85) [Mus musculus, Bos taurus]
pH optimum: 7.4 (assay at) [Mus musculus, Bos taurus]
Temperature optimum: 20 °C (assay at) [Mus musculus, Bos taurus]
Cloning: expression of His-, FLAG-, or GSt-tagged p85beta in HEK-293T or A-549 cells [Mus musculus, Bos taurus]
Purification: recombinant tagged proteins by the specific affinity chromatographies [Mus musculus, Bos taurus]

Cammer, M.; Gevrey, J.C.; Lorenz, M.; Dovas, A.; Condeelis, J.; Cox, D. The mechanism of CSF-1-induced Wiskott-Aldrich syndrome protein activation in vivo: a role for phosphatidylinositol 3-kinase and Cdc42 (2009), J. Biol. Chem., 284, 23302-23311.
Organisms: Homo sapiens
Function: metabolism (WASP activation downstream of CSF-1R is phosphatidylinositol 3-kinase- and Cdc42-dependent consistent with an involvement of these molecules in macrophage migration, regulation, overview); physiological function (the enzyme plays a pivotal role in the mechanism of CSF-1-induced Wiskott-Aldrich syndrome protein activation in vivo)

Desai, L.P.; White, S.R.; Waters, C.M. Cyclic mechanical stretch decreases cell migration by inhibiting phosphatidylinositol 3-kinase (PI3-kinase) and focal adhesion kinase (FAK) mediated c-Jun N-terminal kinase-1 (JNK1) activation (2009), J. Biol. Chem., 285, 4511-4519.
Organisms: Homo sapiens
Natural substrates and products: ATP + phosphatidylinositol-4,5-bisphosphate -> ADP + phosphatidylinositol-3,4,5-trisphosphate
Cofactors: ATP
Activators (+): wounding activates PI3-kinase by 4fold
Inhibitors (-): LY294002; cyclic stretch causes a sustained decrease in activation of PI3-kinase and inhibits wound healing
Function: malfunction (inhibition of PI3-kinase or expression of a dominant negative form of PI3-kinase cause inhibition of airway epithelial cell wound closure); physiological function (PI3-kinase regulates Rac1 activity through the guanosine exchange factor Tiam1. Expression of mutant CA-PI3K causes a significant increase in membrane-associated Tiam1)
Source tissue: 16-HBE14o cell (an airway epithelial cell line); epithelial cell; lung
Variants: construction of a constitutively active PI3-kinase, CA-PI3K, mutant, whose expression stimulates translocation of Tiam1 to the membrane, increases Rac1 activity, and increases wound healing of airway epithelial cells, phenotype, overview. Expression of a dominant negative form of PI3-kinase,using an adenoviral vector, causes inhibition of airway epithelial cell wound closure, overview

Li, L.; Saga, N.; Mikami, K. Phosphatidylinositol 3-kinase activity and asymmetrical accumulation of F-actin are necessary for establishment of cell polarity in the early development of monospores from the marine red alga Porphyra yezoensis (2008), J. Exp. Bot., 59, 3575-3586.
Organisms: Neopyropia yezoensis, Neopyropia yezoensis TU-1
Natural substrates and products: ATP + phosphatidylinositol-4,5-bisphosphate -> ADP + phosphatidylinositol-3,4,5-trisphosphate [Neopyropia yezoensis, Neopyropia yezoensis TU-1]
Cofactors: ATP [Neopyropia yezoensis]
Inhibitors (-): LY294002 [Neopyropia yezoensis]
Function: physiological function (phosphatidylinositol 3-kinase activity and asymmetrical accumulation of F-actin are necessary for establishment of cell polarity in the early development of monospores from the marine red alga. Establishment of the anterior-posterior axis in migrating monospores is PI3K-dependent) [Neopyropia yezoensis]
Source tissue: monospore (migrating plant cells) [Neopyropia yezoensis]

Martin, A.L.; Schwartz, M.D.; Jameson, S.C.; Shimizu, Y. Selective regulation of CD8 effector T cell migration by the p110 gamma isoform of phosphatidylinositol 3-kinase (2008), J. Immunol., 180, 2081-2088.
Organisms: Mus musculus, Mus musculus C57BL/6
Activators (+): the p110gamma isoform of PI3K is activated by G protein-coupled receptors and regulates neutrophil and macrophage chemotaxis [Mus musculus]
Function: physiological function (selective regulation of CD8 effector T cell migration by the p110gamma catalytic subunit isoform of phosphatidylinositol 3-kinase) [Mus musculus]
Variants: generation of p110gamma knockout mice. p110gamma-deficient effector CD8 T cells exhibit impaired migration in vitro and exhibit reduced migration into the inflamed peritoneum following vaccinia virus challenge in vivo. Furthermore, p110gamma-/- mice exhibit reduced influx in response to virus-induced peritonitis and exhibit increased susceptibility to vaccinia virus infection when compared with wild-type mice, phenotype, overview [Mus musculus]

Kaur, S.; Sassano, A.; Joseph, A.M.; Majchrzak-Kita, B.; Eklund, E.A.; Verma, A.; Brachmann, S.M.; Fish, E.N.; Platanias, L.C. Dual regulatory roles of phosphatidylinositol 3-kinase in IFN signaling (2008), J. Immunol., 181, 7316-7323.
Organisms: Mus musculus
Cofactors: ATP
Function: physiological function (PI3K, via p85alpha and p85beta subunit isoforms, plays dual regulatory roles in the induction of IFN responses by controlling both IFNalpha- and IFNgamma-dependent transcriptional regulation of IFN-sensitive genes and simultaneously regulating the subsequent initiation of mRNA translation for such genes)
Source tissue: fibroblast (embryonic)
Variants: mRNA translation of IFN-responsive genes is defective in cells with targeted disruption of both the p85alpha and p85beta subunits of PI3K

Liu, D.; Zhang, T.; Marshall, A.J.; Okkenhaug, K.; Vanhaesebroeck, B.; Uzonna, J.E. The p110delta isoform of phosphatidylinositol 3-kinase controls susceptibility to Leishmania major by regulating expansion and tissue homing of regulatory T cells (2009), J. Immunol., 183, 1921-1933.
Organisms: Mus musculus
Source tissue: B-lymphocyte; bone marrow cell; femur; L-929 cell; leukocyte; macrophage; tibia
Variants: D910A (mice with an inactivating knock-in mutation in the p110delta isoform of PI3K, p110deltaD910A, generated on Leishmanina major resistant and susceptible genetic backgrounds. The mutant mice show severely impaired T cell responses, but the mutant mice also show more robust resistance to Leishmanina major infection manifested as significantly reduced lesion size and accelerated parasite clearance. Cells from p110D910A mice were significantly impaired in their ability to make cytokines, particularly IFN-gamma, interleukin-10, and TNF, phenotypes, overview)

Thomas, M.S.; Mitchell, J.S.; DeNucci, C.C.; Martin, A.L.; Shimizu, Y. The p110gamma isoform of phosphatidylinositol 3-kinase regulates migration of effector CD4 T lymphocytes into peripheral inflammatory sites (2008), J. Leukoc. Biol., 84, 814-823.
Organisms: Mus musculus
Cofactors: ATP
Function: physiological function (the p110gamma isoform of phosphatidylinositol 3-kinase regulates chemokine receptor-mediated migration of effector CD4 T lymphocytes into peripheral inflammatory sites. Although p110gamma does not regulate antigen-dependent CD4 T cell activation and proliferation, it plays a crucial role in regulating CD4 effector T cell migration, overview)
Source tissue: T-lymphocyte (CD4+)
Variants: p110-/- CD4 lymphocytes are phenotypically identical to their wild-type counterparts and do not exhibit any defects in TCR-mediated calcium mobilization or Erk activation. p110gamma-deficient CD4 OT.II T cells become activated and proliferate comparably with WT cells in response to antigen in vivo. But antigen-experienced p110gamma-deficient CD4 OT.II lymphocytes exhibit dramatic defects in their ability to traffic to peripheral inflammatory sites in vivo and exhibit impaired F-actin polarization and migration in response to stimulation ex vivo with the CCR4 ligand CCL22
Temperature optimum: 37 °C (assay at)

Ihle, N.T.; Powis, G. Take your PIK: phosphatidylinositol 3-kinase inhibitors race through the clinic and toward cancer therapy (2009), Mol. Cancer Ther., 8, 1-9.
Organisms: Homo sapiens
Natural substrates and products: ATP + phosphatidylinositol-4,5-bisphosphate -> ADP + phosphatidylinositol-3,4,5-trisphosphate (class I PI3Ks; product: the product allows for the recruitment to the plasma membrane of proteins containing a pleckstrin homology domain)
Substrates and products: ATP + phosphatidylinositol-4,5-bisphosphate -> ADP + phosphatidylinositol-3,4,5-trisphosphate (class I PI3Ks)
Cofactors: ATP
Activators (+): the PI3K/Akt pathway is directly activated through loss or inactivation of PTEN, a tumor suppressor. Inhibition of mTor has the ability to activate PI3K signaling either by feedback to growth factor receptors, or by promoting the formation of an alternative mTor complex with rictor, that may serve to phosphorylate Akt, seen in both cell models and clinical samples; Ras (active RAs activates class 1 enzymes)
Inhibitors (-): 17-hydroxywortmannin; CAL-101 (a specific inhibitor of the PI3Kdelta isoform); IC87114 (a specific inhibitor of the PI3Kdelta isoform, inhibits AML proliferation and augments the effects of a topoisomerase 2 inhibitor); LY294002 (a quercetin analogue); PI-103 (shows increased efficacy in inhibiting the growth of glioma cells due to its activity against both the class I PI3Ks and the PIK family member mTor); PX-866 (irreversible PI3K inhibitor, shows selectivity for the alpha, delta, and gamma class I PI3K isoforms, inhibits the beta isoform at higher concentrations, and shows decreased selectivity for mTor); WAY-266175; WAY-266176; Wortmannin (member of a class of steroidal furanoids, shows equally potent activity against all the class I PI3K enzymes, has antiproliferative effect); XL147 (targets only the class I PI3Ks)
Function: malfunction (aberrant PI3K signaling has been found to play an important role in multiple aspects of tumorgenesis including uncontrolled proliferation, resistance to apoptosis, angiogenesis and metastatic capability. The PI3Kbeta isoform is implicated as necessary for transformation induced by the loss or inactivation of the PTEN tumor suppressor both in vitro and in vivo); metabolism (the signaling cascade involving the enzyme is known as the PI3K/Akt/mTor axis)
Localisation: membrane
Source tissue: glioma cell; HCT-116 cell; myeloid cell line (PI3Kdelta isoform is most prominently expressed in myeloid cells)
Variants: the most common sites for hotspot mutations of PI3Kalpha are around amino acid 1047 in the kinase domain, and amino acid 545 in the helical domain, the mutations are involved in breast and colon tumorigenesis
Subunits: dimer (class I PI3Ks exist as heterodimers consisting of one of four p110 catalytic subunit isoforms and one of two families of regulatory subunit forms. PI3K class III has only one member known as Vps34)

Enzyme: EC 2.7.1.153: phosphatidylinositol-4,5-bisphosphate 3-kinase.
Knowles 2009, Names used: PI3K
Renner 2008, Names used: PI3K [Mus musculus, Homo sapiens]
Chiarini 2009, Names used: PI3K
Psyrri 2009, Protein: gene PIK3CA enocding the PI3K catalytic subunit alpha
Psyrri 2009, Names used: phosphatidylinositol 3'-kinase; PI3K
Fukushima 2008, Names used: PI 3-kinase; PI3K
Rivard 2009, Names used: cf. EC 2.7.1.37 [Canis lupus familiaris]; PI3K [Homo sapiens, Canis lupus familiaris]
Kim 2009, Protein: Korean population, women with polycystic ovary syndrome
Kim 2009, Names used: PI 3-kinase
Zubcevic 2009, Protein: Wistar-Kyoto rats and spontaneously hypertensive rats
Zubcevic 2009, Names used: PI3K
Hwang 2009, Names used: PI3K
Chamberlain 2008, Names used: PI3K
Li 2008a, Names used: PI3K [Mus musculus, Bos taurus]
Desai 2009, Names used: PI3-kinase
Li 2008b, Names used: PI3K [Neopyropia yezoensis]
Martin 2008, Names used: PI3K [Mus musculus]
Kaur 2008, Names used: PI3K
Liu 2009, Protein: C57BL/6 mice, BALB/c mice, and CB-17/lcr-Prkdcscid/Crl, i.e. BALB/c SCID, mice
Liu 2009, Names used: PI3K
Thomas 2008, Names used: PI-3K
Ihle 2009, Names used: PI3K